A compound

[Properties]
Formula: C6H10O6
Exact mass: 178.0477
Mol weight: 178.14

[Reactions]
3,6-Anhydro-alpha-L-galactopyranose + NAD+ + H2O <=> this compound + NADH + H+ (R10861, EC 1.2.1.92)
3,6-Anhydro-alpha-L-galactopyranose + NADP+ + H2O <=> this compound + NADPH + H+ (R10862, EC 1.2.1.92)
this compound <=> 2-Dehydro-3-deoxy-L-galactonate (R10900, EC 5.5.1.25)

[Pathways]
Pentose and glucuronate interconversions (map00040)
Microbial metabolism in diverse environments (map01120)

This compound is 3,6-Anhydro-L-galactonate.
KEGG compound C20903

[Cross-references]
PubChem: 254741366
